# polo like kinase 4
Class: enzyme
Family: Polo-like kinase (PLK) family
Genes: human PLK4; mouse Plk4; rat Plk4

Ligands:
Approved drug: axitinib (inhibitor, inhibition; pIC50 7.3; human; PMID 23829549)
CZS-241 (inhibitor, inhibition; pIC50 8.6; human; PMID 36734825)
RG-1530 (inhibitor, inhibition; pKd 8.0; human; PMID 20814247)
RP-1664 (inhibitor, inhibition; pIC50 8.5; human)
XMD8-92 (inhibitor, inhibition; pKd 6.2; human; PMID 20832753)
centrinone B (inhibitor, inhibition; pKi 9.2; human; PMID 25931445)
ocifisertib (inhibitor, inhibition; pIC50 8.6; human; PMID 25043604)